# Florbetaben (18F) (JAN/USAN/INN)
KEGG drug D10002
Also called: Neuraceq (TN)

## Properties
Formula: C21H26FNO3
Exact mass: 358.1922
Mol weight: 359.43

## Efficacy
Diagnostic (Alzheimer's disease)

## Targets
Amyloid beta

## Classification
Anatomical Therapeutic Chemical (ATC) classification > V VARIOUS > V09 DIAGNOSTIC RADIOPHARMACEUTICALS > V09A CENTRAL NERVOUS SYSTEM > V09AX Other central nervous system diagnostic radiopharmaceuticals > V09AX06 Florbetaben (18F)
New drug approvals in the USA [br08319.html] > New molecular entities and new therapeutic biological products
New drug approvals in Europe [br08329.html] > European public assessment reports (EPAR) authorised medicine
New drug approvals in the USA, Europe and Japan [br08328.html] > Approval dates by FDA, EMA and PMDA

## Comment
PET imaging of amyloid plaque
ATC code: V09AX06
Product: D10002<US>

## Cross-references
CAS: 902143-01-5
PubChem: 135626723
LigandBox: D10002
